Organism: Saccharolobus islandicus (strain M.14.25 / Kamchatka #1) (Sulfolobus islandicus)

Member: Methionine synthase, gene metE (M1425_1696), UniProt C3MWZ5, EC 2.1.1.-
  Cofactors: Zn(2+)
  Function: Catalyzes the transfer of a methyl group to L-homocysteine resulting in methionine formation. The physiological methyl donor is unknown.
  Evidence for the pathway: by sequence model

Pathway: L-methionine biosynthesis via de novo pathway (amino-acid biosynthesis) in Saccharolobus islandicus (strain M.14.25 / Kamchatka #1) (Sulfolobus islandicus).
